Possible Homo sapiens genes, matched automatically to the figure's text: CASP2, CASP7, CASP3, CASP4, CASP8, CASP14, CASP6, CASP10, CASP1, BID, CASP12, CASP9, ALYREF, APAF1, FAS, CASP5, HSPB1

Caption: Scheme of Hsp27-induced effects on apoptosis. Hsp27 reduces F-actin damage induced by apoptotic drugs (e.g., cytochalasin D and staurosporine) and thus attenuates the activation of the pathway that links F-actin damages to mitochondria. Activation of this pathway induces cytochrome c release, apoptosome formation, and procaspase activation. The mechanism of activation of this pathway is unknown but may be a consequence of altered integrin signaling pathway or changes in F-actin-dependent subcellular distribution of members of the Bcl-2 family such as Bid. Hsp27 also attenuates cytochrome c release in cells exposed to agents that do not rapidly destroy F-actin architecture (e.g., etoposide and Fas), suggesting that other upstream pathways are under the control of Hsp27 expression. Hsp27 also acts downstream of mitochondria by interfering with apoptosome formation, probably through its binding to cytochrome c once it is released from mitochondria. Hsp27 also appears to bind and negatively modulate caspase 3. In L929 cells, the upstream activity necessitates a higher level of Hsp27 expression (>0.45 ng/μg) compared to the downstream effect which is already detected in cells expressing Hsp27 (0.1 ng/μg).
Paper: Hsp27 as a Negative Regulator of Cytochrome c Release. Catherine Paul, et al. Mol Cell Biol. 2002 Feb;22(3):816-834. PMC133538, F14
Pathway figure: Scheme of Hsp27-induced effects on apoptosis
